8 reactions in ModelSEED biochemistry, ordered through shared intermediates.

1. R06588 (rxn04441): Kanosamine => Kanosamine 6-phosphate
2. R06589 (rxn04442): Kanosamine 6-phosphate <=> Aminofructose 6-phosphate. EC 5.3.1.-; dG'0 0.2 +/- 0.1 kcal/mol (eQuilibrator)
3. sedoheptulose-7-phosphate:D-glyceraldehyde-3-phosphate glycolaldehydetransferase (rxn04443): ribose-5-phosphate + Aminofructose 6-phosphate => Sedoheptulose7-phosphate + Iminoerythrose 4-phosphate. EC 2.2.1.1
4. phosphoenolpyruvate:imino-D-erythrose-4-phosphate C-(1-carboxyvinyl)transferase (phosphate hydrolysing, 2-carboxy-2-oxoethyl-forming) (rxn04444): H2O + Phosphoenolpyruvate + Iminoerythrose 4-phosphate <=> Phosphate + AminoDAHP
5. R06592 (rxn04445): AminoDAHP => Phosphate + AminoDHQ
6. R06593 (rxn04446): AminoDHQ => H2O + AminoDHS. dG'0 -13.5 +/- 0.7 kcal/mol (eQuilibrator)
7. R06595 (rxn04448): AminoDHS => H2O + H+ + AHBA. EC 4.2.1.144
8. ATP:kanosamine 6-phosphotransferase (rxn39734): ATP + Kanosamine <=> ADP + H+ + Kanosamine 6-phosphate. EC 2.7.1.179; dG'0 -1.9 +/- 0.4 kcal/mol (eQuilibrator)

The MetaCyc pathway above is 3-amino-5-hydroxybenzoate biosynthesis.
Classes: Antibiotic Biosynthesis; Secondary Metabolite Biosynthesis
Contained in: superpathway of rifamycin B biosynthesis